MNXR109461: cis-1,2-dihydroxy-4-methylcyclohexa-3,5-diene-1-carboxylate:NADP+ oxidoreductase (decarboxylating)

Reaction: CO2 (MNXM13) + NADPH (MNXM738702) + 4-methylcatechol (MNXM961) = (1R,6S)-1,6-dihydroxy-4-methylcyclohexa-2,4-diene-1-carboxylate (MNXM3734) + NADP(+) (MNXM5)
Mass and charge balanced.
Compounds:
- CO2 (MNXM13; chebi:16526), CO2, charge 0, SMILES O=C=O
- NADPH (MNXM738702; chebi:57783), C21H26N7O17P3, charge -4, SMILES NC(=O)C1=CN([C@@H]2O[C@H](COP(=O)([O-])OP(=O)([O-])OC[C@H]3O[C@@H](N4C=NC5=C4N=CN=C5N)[C@H](OP(=O)([O-])[O-])[C@@H]3O)[C@@H](O)[C@H]2O)C=CC1
- 4-methylcatechol (MNXM961; chebi:17254), C7H8O2, charge 0, SMILES CC1=CC(O)=C(O)C=C1
- (1R,6S)-1,6-dihydroxy-4-methylcyclohexa-2,4-diene-1-carboxylate (MNXM3734; chebi:58768), C8H9O4, charge -1, SMILES CC1=C[C@H](O)[C@@](O)(C(=O)[O-])C=C1
- NADP(+) (MNXM5; chebi:58349), C21H25N7O17P3, charge -3, SMILES NC(=O)C1=CC=C[N+]([C@@H]2O[C@H](COP(=O)([O-])OP(=O)([O-])OC[C@H]3O[C@@H](N4C=NC5=C4N=CN=C5N)[C@H](OP(=O)([O-])[O-])[C@@H]3O)[C@@H](O)[C@H]2O)=C1
EC numbers: 1.3.1.67 (cis-1,2-dihydroxy-4-methylcyclohexa-3,5-diene-1-carboxylate dehydrogenase)

The same reaction in each source database:
- KEGG R05293 (cis-1,2-dihydroxy-4-methylcyclohexa-3,5-diene-1-carboxylate:NADP+ oxidoreductase (decarboxylating)): cis-1,2-Dihydroxy-4-methylcyclohexa-3,5-diene-1-carboxylate + NADP+ <=> 4-Methylcatechol + CO2 + NADPH + H+
- Rhea 24224: (1R,6S)-1,6-dihydroxy-4-methylcyclohexa-2,4-diene-1-carboxylate + NADP(+) = 4-methylcatechol + CO2 + NADPH
- ModelSEED rxn03605 (cis-1,2-Dihydroxy-4-methylcyclohexa-3,5-diene-1-carboxylate:NADP+ oxidoreductase (decarboxylating); R05293; cis-1,2-Dihydroxy-4-methylcyclohexa-3,5-diene-1-carboxylate:NADP+; cis-1,2-dihydroxy-4-methylcyclohexa-3,5-diene-1-carboxylate dehydrogenase; cis-1,2-dihydroxy-4-methylcyclohexa-3,5-diene-1-carboxylate:NAD(P)+ oxidoreductase (decarboxylating); oxidoreductase (decarboxylating)): NADP + 4-Methylcyclohexa-3,5-diene-1,2-cis-diol-1-carboxylic acid = NADPH + CO2 + 4-Methylcatechol
